# Protein BMH1 (BMH1, UniProt P29311)

Organism: Saccharomyces cerevisiae S288C

## Function
14-3-3 protein, major isoform; controls proteome at post-transcriptional level, binds proteins and DNA, involved in regulation of exocytosis, vesicle transport, Ras/MAPK and rapamycin-sensitive signaling, aggresome formation, spindle position checkpoint; protein increases in abundance and relative distribution to the nucleus increases upon DNA replication stress; antiapoptotic gene similar to human 14-3-3; BMH1 has a paralog, BMH2, that arose from whole genome duplication. - Yeast Genome

## Regulation
Cell division control protein 42 activates (+) Protein BMH1
Protein BMH1 activates (+) Serine/threonine-protein kinase STE20